A compound

## Properties
Formula: C21H34O5
Exact mass: 366.2406
Mol weight: 366.49

## Reactions
this compound + NAD+ <=> Dihydrocortisol + NADH + H+ (R04832, EC 1.1.1.50)
this compound + NADP+ <=> Dihydrocortisol + NADPH + H+ (R04833, EC 1.1.1.50)
Cortol + NAD+ <=> this compound + NADH + H+ (R04834, EC 1.1.1.53)

## Pathways
Steroid hormone biosynthesis (map00140)
Metabolic pathways (map01100)

## Classification
Lipids > ST  Sterol lipids > ST02 Steroids > ST0203 C21 steroids (gluco/mineralocorticoids, progestogins) and derivatives

This compound is Urocortisol.
KEGG compound C05472
Also called: Tetrahydrocortisol; 5beta-Pregnane-3alpha,11beta,17alpha,21-tetrol-20-one

## Cross-references
CAS: 53-02-1
PubChem: 7832
LIPIDMAPS: LMST02030143
NIKKAJI: J39.547A
